Pathway: L-methionine biosynthesis via de novo pathway
Organism: Vibrio atlanticus (strain LGP32) (Vibrio splendidus (strain Mel32))

Class: Amino-acid biosynthesis

Sub-pathway: O-succinyl-L-homoserine from L-homoserine
Step 1 of 1: Homoserine O-succinyltransferase, gene metAS (VS_1677), UniProt B7VPB2, EC 2.3.1.46
  L-homoserine + succinyl-CoA = O-succinyl-L-homoserine + CoA [RHEA:22008]
  Location: Cytoplasm
  Evidence for the pathway: by sequence model
